Organism: Mus musculus
Source: MouseCyc (gene list; steps from MetaCyc)

Reaction steps:
1. H+ + L-serine => ethanolamine + CO2 (EC 4.1.1)
2. ethanolamine + ATP => H+ + O-phosphoethanolamine + ADP (EC 2.7.1.82)
3. H+ + O-phosphoethanolamine + CTP => CDP-ethanolamine + diphosphate (EC 2.7.7.14)
4. a 1,2-diacyl-sn-glycerol + CDP-ethanolamine => a phosphatidylethanolamine + CMP + H+ (EC 2.7.8.1)

Genes (8): Etnk1, Chkb, Chka, Etnk2, Pcyt2, Pigf, Cept1, Selenoi

This is the pathway phosphatidylethanolamine biosynthesis II

Identifier: PWY4FS-6
Synonyms: Kennedy pathway
Pathway class: Phosphatidylethanolamine Biosynthesis
Part of: superpathway of phospholipid biosynthesis II (plants)
Expected taxonomic range: Eukaryota
Key reactions: ethanolamine-phosphate cytidylyltransferase
References: PMID 17449644

Summary (from the reference record of this pathway):
Phospholipids are the major structural components of biological membranes in plants, animals, and yeasts. In plants, phospholipids predominate extra-chloroplast membranes including the plasma membrane, mitochondria membrane, endoplasmic reticulum, and microsomal membrane, with phosphatidylcholine and phosphatidylethanolamine being the major constituents. Phospholipids are mostly synthesized in the endoplasmic reticulum membrane. Once synthesized, they are transported to other phospholipid containing membranes.

At least three different pathways contribute to the biosynthesis of an L-1-phosphatidylethanolamine in plants: The decarboxylation pathway ( phosphatidylethanolamine biosynthesis I), the O-phosphoethanolamine transfer pathway ( phosphatidylethanolamine biosynthesis II), and the base (head group) exchange pathway ( phosphatidylethanolamine biosynthesis III). The phosphoethanolamine transfer pathway (this one) is believed to be the major pathway in plants.
